Reaction: 3'-phosphoadenylylsulfate:keratan 6'-sulfotransferase
KEGG reaction R03553

Equation:
3'-Phosphoadenylyl sulfate + Keratan sulfate <=> Adenosine 3',5'-bisphosphate + Keratan sulfate

Compounds:
  3'-Phosphoadenylyl sulfate (C00053, C10H15N5O13P2S)
  Adenosine 3',5'-bisphosphate (C00054, C10H15N5O10P2)
  Keratan sulfate (C00573, (C28H46N2O29S3)n)

Substrate-product pairs:
  3'-Phosphoadenylyl sulfate / Adenosine 3',5'-bisphosphate (RC00007)
  Keratan sulfate / Keratan sulfate (RC00134)

Enzymes:
  keratan sulfotransferase (EC 2.8.2.21)
